A KEGG ortholog group

[Reactions catalysed]
* Propanoyl-CoA + Orthophosphate <=> Propanoyl phosphate + CoA (R00921)

[Pathways]
* Propanoate metabolism (map00640)
* Metabolic pathways (map01100)

[Functional classification]
* Enzymes > 2. Transferases > 2.3  Acyltransferases > 2.3.1  Transferring groups other than aminoacyl groups > 2.3.1.222  this ortholog

Name of this ortholog: phosphate propanoyltransferase
KEGG ortholog K13923
Symbol: pduL
EC: 2.3.1.222

[Cross-references]
* COG: COG4869

[References]
* Liu Y et al. PduL is an evolutionarily distinct phosphotransacylase involved in B12-dependent 1,2-propanediol degradation by Salmonella enterica serovar typhimurium LT2. J Bacteriol 189:1589-96 (2007) PMID:17158662
* Xue J et al. Exogenous or L-rhamnose-derived 1,2-propanediol is metabolized via a pduD-dependent pathway in Listeria innocua. Appl Environ Microbiol 74:7073-9 (2008) PMID:18805996
